Pathway: chorismate biosynthesis
Organism: Ruthia magnifica subsp. Calyptogena magnifica

Class: Metabolic intermediate biosynthesis

Sub-pathway: chorismate from D-erythrose 4-phosphate and phosphoenolpyruvate
Step 2 of 7: 3-dehydroquinate synthase, gene aroB (Rmag_0341), UniProt A1AW10, EC 4.2.3.4
  7-phospho-2-dehydro-3-deoxy-D-arabino-heptonate = 3-dehydroquinate + phosphate [RHEA:21968]
  Cofactors: Co(2+), Zn(2+), NAD(+)
  Location: Cytoplasm
  Evidence for the pathway: by sequence model
Step 4 of 7: Shikimate dehydrogenase (NADP(+)), gene aroE (Rmag_0435), UniProt A1AW87, EC 1.1.1.25
  shikimate + NADP(+) = 3-dehydroshikimate + NADPH + H(+) [RHEA:17737]
  Evidence for the pathway: by sequence model
Step 6 of 7: 3-phosphoshikimate 1-carboxyvinyltransferase, gene aroA (Rmag_0623), UniProt A1AWR5, EC 2.5.1.19
  3-phosphoshikimate + phosphoenolpyruvate => 5-O-(1-carboxyvinyl)-3-phosphoshikimate + phosphate [RHEA:21256]
  Location: Cytoplasm
  Function: Catalyzes the transfer of the enolpyruvyl moiety of phosphoenolpyruvate (PEP) to the 5-hydroxyl of shikimate-3-phosphate (S3P) to produce enolpyruvyl shikimate-3-phosphate and inorganic phosphate.
  Evidence for the pathway: by sequence model
Step 7 of 7: Chorismate synthase, gene aroC (Rmag_0430), UniProt A1AW83, EC 4.2.3.5
  5-O-(1-carboxyvinyl)-3-phosphoshikimate = chorismate + phosphate [RHEA:21020]
  Cofactors: FMNH2
  Function: Catalyzes the anti-1,4-elimination of the C-3 phosphate and the C-6 proR hydrogen from 5-enolpyruvylshikimate-3-phosphate (EPSP) to yield chorismate, which is the branch point compound that serves as the starting substrate for the three terminal pathways of aromatic amino acid biosynthesis. This reaction introduces a second double bond into the aromatic ring system.
  Evidence for the pathway: by sequence model
